A drug

Properties:
- Formula: C16H22Cl2N2O. C4H4O4
- Exact mass: 444.1219
- Mol weight: 445.33

Efficacy:
- Antidepressant

This drug is Eclanamine maleate (USAN).
KEGG drug D03933

Cross-references:
- CAS: 71027-14-0
- PubChem: 47205921
- LigandBox: D03933
